# EEF1A1P5
Type: protein
Organism: Homo sapiens
Identifier: Q5VTE0
Protein name: Putative elongation factor 1-alpha-like 3

Targets:
EEF1A1P5 up-regulates Translational_elongation (phenotype) (indirect). PMID 23699257
EEF1A1P5 up-regulates Ala-tRNA(Ala) (small molecule) by relocalization. PMID 23699257
EEF1A1P5 up-regulates Arg-tRNA(Arg) (small molecule) by relocalization. PMID 23699257
EEF1A1P5 up-regulates Asn-tRNA(Asn) (small molecule) by relocalization. PMID 23699257
EEF1A1P5 up-regulates Asp-tRNA(Asp) (small molecule) by relocalization. PMID 23699257
EEF1A1P5 up-regulates Cys-tRNA(Cys) (small molecule) by relocalization. PMID 23699257
EEF1A1P5 up-regulates Gln-tRNA(Gln) (small molecule) by relocalization. PMID 23699257
EEF1A1P5 up-regulates Glu-tRNA(Glu) (small molecule) by relocalization. PMID 23699257
EEF1A1P5 up-regulates Gly-tRNA(Gly) (small molecule) by relocalization. PMID 23699257
EEF1A1P5 up-regulates His-tRNA(His) (small molecule) by relocalization. PMID 23699257
EEF1A1P5 up-regulates Ile-tRNA(Ile) (small molecule) by relocalization. PMID 23699257
EEF1A1P5 up-regulates Leu-tRNA(Leu) (small molecule) by relocalization. PMID 23699257
EEF1A1P5 up-regulates Lys-tRNA(Lys) (small molecule) by relocalization. PMID 23699257
EEF1A1P5 up-regulates Met-tRNA(Met) (chemical) by relocalization. PMID 23699257
EEF1A1P5 up-regulates Phe-tRNA(Phe) (small molecule) by relocalization. PMID 23699257
EEF1A1P5 up-regulates Pro-tRNA(Pro) (small molecule) by relocalization. PMID 23699257
EEF1A1P5 up-regulates Ser-tRNA(Ser) (small molecule) by relocalization. PMID 23699257
EEF1A1P5 up-regulates Thr-tRNA(Thr) (small molecule) by relocalization. PMID 23699257
EEF1A1P5 up-regulates Trp-tRNA(Trp) (small molecule) by relocalization. PMID 23699257
EEF1A1P5 up-regulates Tyr-tRNA(Tyr) (small molecule) by relocalization. PMID 23699257
EEF1A1P5 up-regulates Val-tRNA(Val) (small molecule) by relocalization. PMID 23699257